Barium
Canis lupus familiaris, Comparative Toxicogenomics Database, MeSH D001464

Interactions in context:
- Barium inhibits the reaction [[KCNJ3 protein co-treated with KCNJ6 protein] results in increased transport of Potassium] (PMID 10666054)
